Pathway: glycolysis
Organism: Bordetella bronchiseptica (strain ATCC BAA-588 / NCTC 13252 / RB50) (Alcaligenes bronchisepticus)

Class: Carbohydrate degradation

Sub-pathway: D-glyceraldehyde 3-phosphate and glycerone phosphate from D-glucose
Step 2 of 4: Glucose-6-phosphate isomerase, gene pgi (BB0884), UniProt Q7WP01, EC 5.3.1.9
  alpha-D-glucose 6-phosphate = beta-D-fructose 6-phosphate [RHEA:11816]
  Location: Cytoplasm
  Evidence for the pathway: by sequence model

Sub-pathway: D-glyceraldehyde 3-phosphate from glycerone phosphate
Step 1 of 1: Triosephosphate isomerase, gene tpiA (BB3876), UniProt Q7WCQ5, EC 5.3.1.1
  D-glyceraldehyde 3-phosphate = dihydroxyacetone phosphate [RHEA:18585]
  Location: Cytoplasm
  Evidence for the pathway: by sequence model

Sub-pathway: pyruvate from D-glyceraldehyde 3-phosphate
Step 2 of 5: Phosphoglycerate kinase, gene pgk (BB1382), UniProt Q7WMK9, EC 2.7.2.3
  (2R)-3-phosphoglycerate + ATP = (2R)-3-phospho-glyceroyl phosphate + ADP [RHEA:14801]
  Location: Cytoplasm
  Evidence for the pathway: by sequence model
Step 3 of 5: 2,3-bisphosphoglycerate-dependent phosphoglycerate mutase, gene gpmA (BB0298), UniProt Q7WQN2, EC 5.4.2.11
  (2R)-2-phosphoglycerate = (2R)-3-phosphoglycerate [RHEA:15901]
  Function: Catalyzes the interconversion of 2-phosphoglycerate and 3-phosphoglycerate.
  Evidence for the pathway: by sequence model
Step 4 of 5: Enolase, gene eno (BB3703), UniProt Q7WD75, EC 4.2.1.11
  (2R)-2-phosphoglycerate = phosphoenolpyruvate + H2O [RHEA:10164]
  Cofactors: Mg(2+)
  Location: Cytoplasm. Secreted. Cell surface
  Function: Catalyzes the reversible conversion of 2-phosphoglycerate (2-PG) into phosphoenolpyruvate (PEP). It is essential for the degradation of carbohydrates via glycolysis.
  Evidence for the pathway: by sequence model
